Automatic matches of the figure's words to Homo sapiens gene names (unchecked): PC, PCK2, PCK1, GLS

Caption: The scheme of the amino acid (AA)-related energy metabolic pathway shows the amino acids and their metabolites in the nontumor and tumor regions. Amino acids are categorized as ketogenic AAs or glucogenic AAs, based on their metabolic precursors. The former group consists of the precursors of common acetyl-CoA or acetoacetyl-CoA. The latter group is further subdivided into the precursors of pyruvate, α-ketoglutamate, succinyl-CoA, fumarate, and malate. Some AAs belong to both categories, but in the present study, the ketogenic AAs are Phe, Try, Lys, and Leu; the pyruvate precursor AAs are Ser, Gly, Thr, Ala, Trp, and Cys; the α-ketoglutamate precursor AAs are Pro, Arg, Glu, and Gln; the succinyl-CoA precursor AAs are Val, Ile, Met, and Thr. The AA-related energy metabolism occurs in the mitochondria, which have a pink background, and in the cytoplasm, which has an uncolored background. The concentrations of AAs and metabolites are presented by the tissue total protein level (nmol/mg total protein) and as the mean ± the standard error. *P<0.05, **P<0.01, †P<0.001, and ‡P<0.0001 indicate the significant difference levels, analyzed using the paired Student’s t-test. Abbreviation: 2KB, 2-ketobutyrate; 2HB, 2-hydroxybutyrate; 3HIB, 3-hydroxyisobutyrate; AA, amino acid; GLS, glutaminase; PC, pyruvate carboxylase; PEP, phosphoenolpyruvate; PCK1 & PCK2, phosphoenolpyruvate carboxykinase 1 (cytoplasm) & 2 (mitochondria).
Paper: Comparison of the amino acid profile between the nontumor and tumor regions in patients with lung cancer. Haruka Namikawa-Kanai, et al. Am J Cancer Res. 2020;10(7):2145-2159. PMC7407354, F1
Pathway figure: Scheme of the amino acid (AA)-related energy metabolic pathway shows the amino acids and their metabolites in the nontumor and tumor regions
